Reaction: a reduced flavin + ent-kaur-16-en-19-oate + O2 = an oxidized flavin + ent-7alpha-hydroxykaur-16-en-19-oate + H2O
Not balanced or not checked.
Compounds:
- a reduced flavin (MNXM728238; chebi:62787), C12H11N4O2*, charge 0, SMILES [*]N1C2=CC(C)=C(C)C=C2NC2=C1NC(=O)NC2=O
- ent-kaur-16-en-19-oate (MNXM728350; chebi:57297), C20H29O2, charge -1, SMILES C=C1C[C@@]23CC[C@H]4[C@@](C)(CCC[C@@]4(C)C(=O)[O-])[C@@H]2CC[C@@H]1C3
- O2 (MNXM735438; chebi:15379), O2, charge 0, SMILES O=O
- an oxidized flavin (MNXM729100; chebi:60531), C12H8N4O2*, charge -1, SMILES [*]N1C2=CC(C)=C(C)C=C2N=C2C(=O)[N-]C(=O)N=C21
- ent-7alpha-hydroxykaur-16-en-19-oate (MNXM731920; chebi:57298), C20H29O3, charge -1, SMILES C=C1C[C@]23C[C@H]1CC[C@H]2[C@]1(C)CCC[C@@](C)(C(=O)[O-])[C@H]1C[C@@H]3O
- H2O (WATER; mnx:WATER), H2O, charge 0, SMILES [H]O[H]

The same reaction in each source database:
- MetaCyc: ent-kaur-16-en-19-oate + dioxygen + a reduced [NADPH-hemoprotein reductase] => ent-7alpha-hydroxykaur-16-en-19-oate + H2O + an oxidized [NADPH-hemoprotein reductase]

Names: ent-kaurenoate monooxygenase; ent-kaur-16-en-19-oate,NADPH:oxygen oxidoreductase (hydroxylating)

Source identifiers: MetaCyc 1.14.13.79-RXN
MetaNetX MNXR149474
